GUSB (Homo sapiens): relations recorded in Recon X
These relations were computed from reaction records, so a cited paper may support only one of the underlying steps.

GUSB catalyses a step that follows the step catalysed by HEXA [PMID 2971395, 3468507, 3924735, 3987656, 7680524, 8111413 and 8 more]; HEXB [PMID 2971395, 3468507, 3924735, 3987656, 7680524, 8111413 and 8 more]; NAGLU [PMID 1783617, 3468507, 3924735, 3987656, 7680524, 8111413 and 6 more]; SLC17A5 [PMID 2768261, 10191290, 10581036, 10690708, 11087858, 11818531].
GUSB catalyses a step that precedes the step catalysed by GALNS [PMID 39554, 1755850, 1794986, 1953646, 2111707, 3143362 and 9 more]; GLB1 [PMID 39554, 1755850, 1794986, 1907800, 1928092, 1953646 and 16 more]; HEXA [PMID 3468507, 3924735, 3987656, 8993162, 10336991, 11707436 and 2 more]; HEXB [PMID 3468507, 3924735, 3987656, 8993162, 10336991, 11707436 and 2 more]; NEU1 [PMID 39554, 1755850, 1794986, 1953646, 2111707, 3143362 and 9 more]; SLC17A5 [PMID 2768261, 3468507, 3924735, 3987656, 10191290, 10581036 and 3 more].
GUSB controls consumption of 3-(4-deoxy-beta-D-gluc-4-enosyluronic acid)-N-acetyl-D-glucosamine [PMID 3468507, 3924735, 3987656]; D-glucuronate [PMID 10191290, 10690708, 11087858, 11818531]; hyaluronic acid [PMID 3468507, 3924735, 3987656].
GUSB controls production of D-glucuronate [PMID 3468507, 3924735, 3987656, 10191290, 10690708, 11087858 and 1 more]; aldehydo-N-acetyl-D-glucosamine [PMID 3468507, 3924735, 3987656, 11568288].